Caption: Schematic view of cryptochromes (cry) role in stress acclimation responses. (A) Domain structure of cry consists of Photolyase-Homologous Region (PHR) domain and CRY C-terminal extension (CCE) domain. The cry chromophores methenyltetrahydrofolate (MTHF) and FAD are binding to PHR, a light perception domain. (B) FAD chromophore redox states of cry. FAD is oxidized (FADox) in the darkness (D), with the absorption peak in blue light (BL). On light exposure, FADox changes to the neutral semireduced state (FADH°), which allows the biological activity of cry in the plant cell. With the absorption peak in green light (GL), FADH° is induced to change to the totally reduced form (FAD-). An unclear subject around the reoxidation of FAD is the production of reactive oxygen species (ROS) during the process. Stress signaling pathway regulated by cryptochromes. From the blue light signaling, cry coordinate the negative regulation of COP1-dependent degradation of HY5 and PIF4 transcription factors, triggering changes in stress response target genes expression. Note that these are key pathways in the induction of genes related to signaling and/or biosynthesis of hormones, ROS and stress components. Although the complex signaling of cry in stress acclimation still involves some unknown components, certainly this photoreceptor play a crucial role in BL-dependent stress responses. Arrows means downregulation, T-bars indicate upregulation and dotted lines indicate unknown (?) signaling routes. E3 ubiquitin-ligase; COP1, constitutive photomorphogenic 1; HY5, long hypocotyl 5; PIF4, phytochrome interacting factor 4; ET, ethylene; SA, salicylic acid; ABA, abscisic acid; AUX, auxin.
Paper: Cryptochrome-Related Abiotic Stress Responses in Plants. Victor D’Amico-Damião, et al. Front Plant Sci. 2018;9:1897. PMC6305750, F1
Pathway figure: Schematic view of cryptochromes (cry) role in stress acclimation responses
